opn7d (ZFIN:ZDB-GENE-081105-91)
GO-CAM causal activity model. Organism: Danio rerio.

Annotated activities:
- opn7d acts causally upstream of or within phototransduction [direct assay: PMID 26450929]